Sennetsu neorickettsiosis
KEGG disease H01140
Also called: Sennetsu ehrlichiosis
Category: Bacterial infectious disease

Neorickettsia sennetsu, an obligate intracellular bacteria closely related to Ehrlichia and Anaplasma, causes an infectious mononucleosis-like disease. It is very likely linked to consumption of raw fish in tropical Asia. Patients with sennetsu neorickettsiosis experience acute febrile disease, malaise, myalgias, pharyngitis, anorexia, generalized lymphadenopathy, and peripheral blood mononucleosis.

[Pathogens]
Neorickettsia sennetsu

[Classification]
Human diseases in ICD-11 classification > 01 Certain infectious or parasitic diseases > Other bacterial diseases > Rickettsioses > 1C3Y  Other specified rickettsioses
Genome-based classification of infectious diseases > Bacterial infections > Infections caused by alpha proteobacteria

[Cross-references]
ICD-11: 1C3Y
MeSH: C537582

[References]
Walker DH. Sennetsu neorickettsiosis: a potentially prevalent, treatable, acutely incapacitating tropical infectious disease. Am J Trop Med Hyg 81:187-8 (2009) doi:10.4269/ajtmh.2009.81.187
Newton PN et al. Sennetsu neorickettsiosis: a probable fish-borne cause of fever rediscovered in Laos. Am J Trop Med Hyg 81:190-4 (2009) doi:10.4269/ajtmh.2009.81.190
